Zearalenone
Caenorhabditis elegans, Comparative Toxicogenomics Database, MeSH D015025

Zearalenone results in increased expression of mRNA:
- ahcy-1, atp-1, dpy-31, hch-1, hil-7, sqt-3, vit-6 (PMID 30292620)

Zearalenone results in decreased expression of mRNA:
- col-121, dpy-17 (PMID 30292620)

Interactions in context:
- DPY-31 protein affects the susceptibility to Zearalenone (PMID 30292620)
- SQT-3 protein affects the susceptibility to Zearalenone (PMID 30292620)

Effects on cell and tissue processes:
- Zearalenone results in decreased reproduction (PMID 30292620)
